# OSTM1 (osteoclastogenesis associated transmembrane protein 1)

Organism: Homo sapiens
Source: UbiBrowser, known E3 ligase substrates

E3 family: RING

Substrates (1):
- GNAI3 (G protein subunit alpha i3): PMID 22199232
